Reaction: acetoacetate [side 1] = acetoacetate [side 2]
Mass and charge balanced. Transport between compartments.
Compounds:
- acetoacetate (MNXM729595; chebi:13705), C4H5O3, charge -1, SMILES CC(=O)CC(=O)[O-]

The same reaction in each source database:
- BiGG: Acetoacetate [cytosol] = Acetoacetate [extracellular]
- BiGG: Acetoacetate [periplasm] = Acetoacetate [extracellular]
- BiGG: Acetoacetate [mitochondrion] = Acetoacetate [cytosol]
- BiGG: Acetoacetate [peroxisome] = Acetoacetate [cytosol]
- BiGG: Acetoacetate [model boundary] = Acetoacetate [extracellular]
- MetaCyc: acetoacetate [outside] => acetoacetate [inside]
- Rhea: acetoacetate(in) = acetoacetate(out)
- SABIO-RK: Acetoacetate [inside] <=> Acetoacetate [outside]
- ModelSEED: Acetoacetate [inside] = Acetoacetate [outside]
- ModelSEED: Acetoacetate [outside] = Acetoacetate [inside]
- VMH: Acetoacetate [extracellular] => Acetoacetate [periplasm]
- VMH: Acetoacetate [cytosol] => Acetoacetate [peroxisome]

Names: Acetoacetate transport (transport mechanism unknown - evidence from biolog data); Acetoacetate transport via diffusion (extracellular to periplasm); Acetoacetate transport via diffusion, mitochondria; Acetoacetate transport via diffusion, glyoxysome; Acetoacetate exchange; acetoacetate transport via diffusion (extracellular to periplasm); ACACtex; Acetoacetate transport via diffusion; EX_acac_e; TRANS-RXN0-281.cp; Transport of acetoacetate; acetoacetate transport via diffusion; transport of acetoacetate (passive); TRANS-RXN-3-KETOBUTYRATE; Transport of acetoacetate, mitochondrial; U126; TR_met45_c_v; R_ACACtx

Source identifiers: BiGG ACAC_Et, BiGG ACACtex, BiGG ACACtm, BiGG ACACtx, BiGG EX_acac_e, MetaCyc TRANS-RXN0-281, Rhea 29751, SABIO-RK 12476, ModelSEED rxn08030, ModelSEED rxn10960, ModelSEED rxn13115, ModelSEED rxn29148, ModelSEED rxn33136, ModelSEED rxn34462, VMH ACACtex, VMH ACACtx
MetaNetX MNXR95208
